Pyruvate fermentation to lactate in Thermoanaerobacterium saccharolyticum (strain DSM 8691 / JW/SL-YS485)

Class: Fermentation

Sub-pathway: (S)-lactate from pyruvate
Step 1 of 1: L-lactate dehydrogenase, gene ldh (Tsac_0179), UniProt Q7X5C9, EC 1.1.1.27
  (S)-lactate + NAD(+) = pyruvate + NADH + H(+) [RHEA:23444]
  Regulation: Allosterically activated by fructose 1,6-bisphosphate (FBP).
  Location: Cytoplasm
  Evidence for the pathway: by sequence model
